EC 3.4.17.11: glutamate carboxypeptidase (BRENDA) (part 2 of 2)
Reaction: release of C-terminal glutamate residues from a wide range of N-acylating moieties, including peptidyl, aminoacyl, benzoyl, benzyloxycarbonyl, folyl and pteroyl groups

Protein in Homo sapiens: studied in [Masterson 2006, Hempel 2005]; human cancer cell lines are targeted by a vector carrying the CPG2 gene, CPG2 gene originates from different organism [Mancini 2009]
Natural substrates and products in Homo sapiens: (2S,2'S)-2,2'-(pentane-1,5-diylbis[oxy[(11S,11aS)-11-hydroxy-7-methoxy-5-oxo-2,3,11,11a-tetrahydro-1H-pyrrolo[2,1-c][1,4]benzodiazepine-8,10(5H)-diyl]carbonyloxymethanediylbenzene-4,1-diylcarbamoylimino])dipentanedioic acid + 2 H2O -> (11aS,11a'S)-8,8'-[pentane-1,5-diylbis(oxy)]bis(7-methoxy-1,2,3,11a-tetrahydro-5H-pyrrolo[2,1-c][1,4]benzodiazepin-5-one) + ? [Masterson 2006]; (2S,2'S)-2,2'-(pentane-1,5-diylbis[oxy[(11S,11aS)-11-hydroxy-7-methoxy-5-oxo-2,3,11,11a-tetrahydro-1H-pyrrolo[2,1-c][1,4]benzodiazepine-8,10(5H)-diyl]carbonyloxymethanediylbenzene-4,1-diyloxycarbonylimino])dipentanedioic acid + 2 H2O -> 3-hydroxybenzyl 4-hydroxybenzyl (11S,11aS,11'S,11a'S)-8,8'-[pentane-1,5-diylbis(oxy)]bis(11-hydroxy-7-methoxy-5-oxo-2,3,11,11a-tetrahydro-1H-pyrrolo[2,1-c][1,4]benzodiazepine-10(5H)-carboxylate) + 2 N-carboxy-L-glutamate [Masterson 2006]; synthesis and biological evaluation of pyrrolo[2,1-c][1,4]benzodiazepine prodrugs for use in antibody-directed enzyme prodrug therapy, overview [Masterson 2006]; N-([4-[([[(11S,11aS)-11-hydroxy-7,8-dimethoxy-5-oxo-2,3,11,11a-tetrahydro-1H-pyrrolo[2,1-c][1,4]benzodiazepin-10(5H)-yl]carbonyl]oxy)methyl]phenoxy]carbonyl)-L-glutamic acid + H2O -> (11aS)-7,8-dimethoxy-1,2,3,10,11,11a-hexahydro-5H-pyrrolo[2,1-c][1,4]benzodiazepin-5-one + ? [Masterson 2006]; N-([4-[([[(11S,11aS)-11-hydroxy-7,8-dimethoxy-5-oxo-2,3,11,11a-tetrahydro-1H-pyrrolo[2,1-c][1,4]benzodiazepin-10(5H)-yl]carbonyl]oxy)methyl]phenyl]carbamoyl)-L-glutamic acid + H2O -> ? + L-glutamate [Masterson 2006]; (6R,S)-leucovorin + H2O -> N-(6R,S)-5-formyl-5,6,7,8-tetrahydropteroic acid + L-glutamate (inactivation of the antitumor drug) [Hempel 2005]; 7-hydroxy-methotrexate + H2O -> 7-hydroxy-4-amino-4-deoxy-N10-methylpteroic acid + L-glutamate [Hempel 2005]; methotrexate + H2O -> 4-amino-4-deoxy-N10-methylpteroic acid + L-glutamate (highly reduced clearance of the drug in enzyme-defective patients leads to severe neutropenia, mucositis, nephrotoxicity, neurotoxicity, and elevation of liver enzymes in plasma) [Hempel 2005]
Substrates and products in Homo sapiens: (6R,S)-leucovorin + H2O -> N-(6R,S)-5-formyl-5,6,7,8-tetrahydropteroic acid + L-glutamate (the pharmacolically active 6S-stereoisomer is degraded faster than the inactive 6R-stereoisomer) [Hempel 2005]; methotrexate + H2O -> 4-amino-4-deoxy-N10-methylpteroic acid + L-glutamate [Hempel 2005]; [4-[bis(2-chloroethyl)amino]-3,5-difluorobenzoyl]-L-glutamic acid + H2O -> ? (prodrug activated by CPG2) [Mancini 2009]; [4-[bis(2-hydroxyethyl)amino]-3,5-difluorobenzoyl]-L-glutamic acid + H2O -> ? (prodrug activated by CPG2) [Mancini 2009]
Metals and ions in Homo sapiens: Zn2+ [Hempel 2005]
Inhibitors (-) in Homo sapiens: in vitro cytotoxicity of the prodrugs in LS174T colon cell line, overview [Masterson 2006]
KM in Homo sapiens: 0.00171 mM for [4-[bis(2-chloroethyl)amino]-3,5-difluorobenzoyl]-L-glutamic acid [Mancini 2009]; 0.0035 mM for [4-[bis(2-hydroxyethyl)amino]-3,5-difluorobenzoyl]-L-glutamic acid [Mancini 2009]
kcat in Homo sapiens: 732 s-1 for [4-[bis(2-chloroethyl)amino]-3,5-difluorobenzoyl]-L-glutamic acid [Mancini 2009]; 747 s-1 for [4-[bis(2-hydroxyethyl)amino]-3,5-difluorobenzoyl]-L-glutamic acid [Mancini 2009]
Source tissue in Homo sapiens: LS174T cell [Masterson 2006]; commercial preparation [Hempel 2005]; MDA-MB-361 cell (target cell for gene therapy) [Mancini 2009]; WiDr cell (target cell for gene therapy) [Mancini 2009]
pH optimum in Homo sapiens: 7.3 (assay at) [Hempel 2005]
Temperature optimum in Homo sapiens: 37 °C (assay at) [Masterson 2006, Hempel 2005]
Application in Homo sapiens: medicine (the enzyme is used in antibody-directed enzyme prodrug therapy, ADEPT, e.g. against colorectal carcinoma expressing carcinoembryonic antigen, overview) [Masterson 2006]; medicine (CPG2 possesses several properties that make it suitable for suicide gene therapy) [Mancini 2009]
Names used in Homo sapiens: carboxypeptidase G2 [Masterson 2006, Hempel 2005, Mancini 2009]; CPG2 [Masterson 2006, Hempel 2005, Mancini 2009]

Protein in Pseudomonas aeruginosa: studied in [Mayer 2006]
Natural substrates and products in Pseudomonas aeruginosa: 4-([bis(2-iodoethyl)amino]-phenyl)oxycarbonyl-L-glutamic acid + H2O -> 4-[bis(2-iodoethyl)amino]-phenylcarbonate + L-glutamate (substrate can be used as a prodrug that is hydrolyzed to yield the active drug in an antibody directed enzyme prodrug therapy) [Mayer 2006]; specifically cleaves terminal glutamic acid amines [Mayer 2006]
Substrates and products in Pseudomonas aeruginosa: 4-([bis(2-iodoethyl)amino]-phenyl)oxycarbonyl-L-glutamic acid + H2O -> 4-[bis(2-iodoethyl)amino]-phenylcarbonate + L-glutamate [Mayer 2006]
Post-translational modification in Pseudomonas aeruginosa: glycoprotein [Mayer 2006]
Subunits in Pseudomonas aeruginosa: dimer [Mayer 2006]
Application in Pseudomonas aeruginosa: medicine (potential use in antibody directed enzyme prodrug therapy (ADEPT)) [Mayer 2006]
Names used in Pseudomonas aeruginosa: carboxypeptidase G2 [Mayer 2006]; CPG2 [Mayer 2006]

Protein in Pseudomonas sp. RS16: gene CPG2 [Davies 2005]
Natural substrates and products in Pseudomonas sp. RS16: (4-[bis(2-bromoethyl)amino]-3,5-difluorobenzoyl)-L-glutamic acid + H2O -> 4-[bis(2-bromoethyl)amino]-3,5-difluorobenzoic acid + L-glutamate (a difluorinated prodrug) [Davies 2005]; (4-[bis(2-iodoethyl)amino]-3,5-difluorobenzoyl)-L-glutamic acid + H2O -> 4-[bis(2-iodoethyl)amino]-3,5-difluorobenzoic acid + L-glutamate (a difluorinated prodrug) [Davies 2005]; enzyme is used in enzyme prodrug therapy to treat human breast cancer, the enzyme catalyzes the activation of the di- and trifluorinated prodrugs, overview [Davies 2005]
Substrates and products in Pseudomonas sp. RS16: methotrexate + H2O -> 4-[(2,4-diamino-6-(pteridinyl)methyl)-methylamino]-benzoic acid + L-glutamate [Davies 2005]; half-lives of prodrugs and drugs, overview [Davies 2005]

Protein in Oryza sativa: PLA3 (Q852M4) [Kawakatsu 2009]
Source tissue in Oryza sativa: meristem (strong expression in the spikelet meristem) [Kawakatsu 2009]; transcripts are detected throughout the whole plant body except the endosperm [Kawakatsu 2009]; scutellum (strong expression in the epidermal layer of the scutellum of 10-DAP embryos) [Kawakatsu 2009]
Cloning in Oryza sativa: into a binary vector for Agrobacterium tumefaciens-mediated transformation [Kawakatsu 2009]
Names used in Oryza sativa: glutamate carboxypeptidase [Kawakatsu 2009]

Protein in Rattus norvegicus: studied in [Carozzi 2010]
Inhibitors (-) in Rattus norvegicus: orally available glutamate carboxypeptidase inhibitor E2072 (commercial preparation) has a neuroprotective effect on three well-established animal models of chemotherapy. It improves the chemotherapy-induced nerve conduction velocity deficits [Carozzi 2010]
Application in Rattus norvegicus: medicine (glutamate carboxypeptidase inhibition is evident for a neuroprotective role in several chronic models of chemotherapy-induced peripheral neuropathy and claims an approach for the clinical treatment of this pathology) [Carozzi 2010]
Names used in Rattus norvegicus: glutamate carboxypeptidase [Carozzi 2010]

References:
[Masterson 2006] Masterson, L.A.; Spanswick, V.J.; Hartley, J.A.; Begent, R.H.; Howard, P.W.; Thurston, D.E. Synthesis and biological evaluation of novel pyrrolo[2,1-c][1,4]benzodiazepine prodrugs for use in antibody-directed enzyme prodrug therapy (2006), Bioorg. Med. Chem. Lett., 16, 252-256.
[Hempel 2005] Hempel, G.; Lingg, R.; Boos, J. Interactions of carboxypeptidase G2 with 6S-leucovorin and 6R-leucovorin in vitro: implications for the application in case of methotrexate intoxications (2005), Cancer Chemother. Pharmacol., 55, 347-353.
[Davies 2005] Davies, L.C.; Friedlos, F.; Hedley, D.; Martin, J.; Ogilvie, L.M.; Scanlon, I.J.; Springer, C.J. Novel fluorinated prodrugs for activation by carboxypeptidase G2 showing good in vivo antitumor activity in gene-directed enzyme prodrug therapy (2005), J. Med. Chem., 48, 5321-5328.
[Mayer 2006] Mayer, A.; Francis, R.J.; Sharma, S.K.; Tolner, B.; Springer, C.J.; Martin, J.; Boxer, G.M.; Bell, J.; Green, A.J.; Hartley, J.A.; Cruickshank, C.; Wren, J.; Chester, K.A.; Begent, R.H. A phase I study of single administration of antibody-directed enzyme prodrug therapy with the recombinant anti-carcinoembryonic antigen antibody-enzyme fusion protein MFECP1 and a bis-iodo phenol mustard prodrug (2006), Clin. Cancer Res., 12, 6509-6516.
[Mancini 2009] Mancini, L.; Davies, L.; Friedlos, F.; Falck-Miniotis, M.; Dzik-Jurasz, A.S.; Springer, C.J.; Leach, M.O.; Payne, G.S. A novel technique to monitor carboxypeptidase G2 expression in suicide gene therapy using (19)F magnetic resonance spectroscopy (2009), NMR Biomed., 22, 561-566.
[Kawakatsu 2009] Kawakatsu, T.; Taramino, G.; Itoh, J.I.; Allen, J.; Sato, Y.; Hong, S.K.; Yule, R.; Nagasawa, N.; Kojima, M.; Kusaba, M.; Sakakibara, H.; Sakai, H.; Nagato, Y. PLASTOCHRON3/GOLIATH encodes a glutamate carboxypeptidase required for proper development in rice (2009), Plant J., 58, 1028-1040.
[Carozzi 2010] Carozzi, V.A.; Chiorazzi, A.; Canta, A.; Lapidus, R.G.; Slusher, B.S.; Wozniak, K.M.; Cavaletti, G. Glutamate carboxypeptidase inhibition reduces the severity of chemotherapy-induced peripheral neurotoxicity in rat (2010), Neurotox. Res., 17, 380-391.